Complex: SCF-Mdm30 ubiquitin ligase complex
Organism: Saccharomyces cerevisiae S288C
Complex Portal accession: CPX-3242
Assembly: Heteropentamer

SCF-Mdm30 is a member of the SCF (Skp1-Cullin-F-box) E3 ubiquitin ligase family, in which the F-box protein, Mdm30, forms the substrate recognition subunit. The complex is required for the degradation of Fzo1 and Gal80, and is thereby involved in mitochondrial fusion and regulation of galactose metabolism. The active complex may be a homodimer.

Gene Ontology: ubiquitin protein ligase activity (GO:0061630); SCF ubiquitin ligase complex (GO:0019005); ubiquitin-dependent protein catabolic process (GO:0006511); mitochondrial fusion (GO:0008053)

Components:
1. CDC34 (Ubiquitin-conjugating enzyme E2-34 kDa, UniProt P14682), 1 copy
2. SKP1 (Suppressor of kinetochore protein 1, UniProt P52286), 1 copy
3. MDM30 (Mitochondrial distribution and morphology protein 30, UniProt Q05930), 1 copy
4. HRT1 (RING-box protein HRT1, UniProt Q08273), 1 copy
5. CDC53 (Cell division control protein 53, UniProt Q12018), 1 copy

EC: 6.3.2.19
Evidence: biological system reconstruction evidence based on inference from background scientific knowledge used in manual assertion (ECO:0005547)
References: PMID 15571813, PMID 15688063, PMID 21502136, PMID 14747994